MNXR147716: CMP-N-acylneuraminate N-acylneuraminohydrolase

Reaction: CMP (MNXM1103302) + an N-acylneuraminate (MNXM731944) = CMP-N-acylneuraminate (MNXM733194) + H2O (WATER)
Not balanced or not checked.
Compounds:
- CMP (MNXM1103302; chebi:60377), C9H12N3O8P, charge -2, SMILES NC1=NC(=O)N([C@@H]2O[C@H](COP(=O)([O-])[O-])[C@@H](O)[C@H]2O)C=C1
- an N-acylneuraminate (MNXM731944; chebi:60073), C10H15NO9*, charge -1, SMILES [*]C(=O)N[C@H]1[C@H]([C@H](O)[C@H](O)CO)OC(O)(C(=O)[O-])C[C@@H]1O
- CMP-N-acylneuraminate (MNXM733194; keggC:C01064), C19H28N4O16P*, charge 0, SMILES [*]C(=O)N[C@H]1[C@H]([C@H](O)[C@H](O)CO)O[C@](OP(=O)(O)OC[C@H]2O[C@@H](N3C=CC(N)=NC3=O)[C@H](O)[C@@H]2O)(C(=O)O)C[C@@H]1O
- H2O (WATER; mnx:WATER), H2O, charge 0, SMILES [H]O[H]
EC numbers: 3.1.4.40 (CMP-N-acylneuraminate phosphodiesterase)

The same reaction in each source database:
- KEGG R02598 (CMP-N-acylneuraminate N-acylneuraminohydrolase): CMP-N-acylneuraminate + H2O <=> CMP + N-Acylneuraminate
